RPL18A: innate immunity interactions
Curated in InnateDB. Organism: Homo sapiens.

RNF2 (RING1B) physically associates with RPL18A (physical association). anti bait coimmunoprecipitation, epithelial cell, prostate gland, PMID 24457600